A KEGG ortholog group

Functional classification
KEGG Orthology (KO) > Brite Hierarchies > Protein families: genetic information processing > Ubiquitin system
Ubiquitin system > Ubiquitin ligases (E3) > Multi subunit Ring-finger type E3 > SCF complex > Target recognizing subunit (F-box)

The ortholog described above: F-box protein 46
KEGG ortholog K10320
Symbol: FBXO46

Genes in model organisms
Homo sapiens (human): FBXO46
Mus musculus (house mouse): Fbxo46
Rattus norvegicus (rat): Fbxo46
Danio rerio (zebrafish): fbxo46

References
Choppara S et al. The SCF(FBXO46) ubiquitin ligase complex mediates degradation of the tumor suppressor FBXO31 and thereby prevents premature cellular senescence. J Biol Chem 293:16291-16306 (2018) doi:10.1074/jbc.RA118.005354
